MNXR165700: 10-Formyltetrahydrofolate:5'-phosphoribosylglycinamide formyltransferase, chloroplast

Reaction: N(2)-formyl-N(1)-(5-phospho-beta-D-ribosyl)glycinamide + (6S)-5,6,7,8-tetrahydrofolate + H(+) = (6R)-10-formyltetrahydrofolate + N(1)-(5-phospho-beta-D-ribosyl)glycinamide
Mass and charge balanced.
Compounds:
- N(2)-formyl-N(1)-(5-phospho-beta-D-ribosyl)glycinamide (MNXM1094915; chebi:147286), C8H13N2O9P, charge -2, SMILES O=CNCC(=O)N[C@@H]1O[C@H](COP(=O)([O-])[O-])[C@@H](O)[C@H]1O
- (6S)-5,6,7,8-tetrahydrofolate (MNXM1103936; chebi:57453), C19H21N7O6, charge -2, SMILES NC1=NC2=C(N[C@@H](CNC3=CC=C(C(=O)N[C@@H](CCC(=O)[O-])C(=O)[O-])C=C3)CN2)C(=O)N1
- H(+) (MNXM1; mnx:PROTON), H, charge 1, SMILES [H+]
- (6R)-10-formyltetrahydrofolate (MNXM1102376; chebi:195366), C20H21N7O7, charge -2, SMILES NC1=NC2=C(N[C@@H](CN(C=O)C3=CC=C(C(=O)N[C@@H](CCC(=O)[O-])C(=O)[O-])C=C3)CN2)C(=O)N1
- N(1)-(5-phospho-beta-D-ribosyl)glycinamide (MNXM1104522; chebi:143788), C7H14N2O8P, charge -1, SMILES [NH3+]CC(=O)N[C@@H]1O[C@H](COP(=O)([O-])[O-])[C@@H](O)[C@H]1O
EC numbers: 2.1.2.2 (phosphoribosylglycinamide formyltransferase 1)

The same reaction in each source database:
- BiGG FPGFTh (10-Formyltetrahydrofolate:5'-phosphoribosylglycinamide formyltransferase, chloroplast): N2-Formyl-N1-(5-phospho-D-ribosyl)glycinamide + H+ + 5,6,7,8-Tetrahydrofolate = 10-Formyltetrahydrofolate + N1-(5-Phospho-D-ribosyl)glycinamide
- BiGG FPGFTm (10-Formyltetrahydrofolate:5'-phosphoribosylglycinamide formyltransferase, mitochondria): H+ + 5,6,7,8-Tetrahydrofolate + N2-Formyl-N1-(5-phospho-D-ribosyl)glycinamide = 10-Formyltetrahydrofolate + N1-(5-Phospho-D-ribosyl)glycinamide
- BiGG GARFT (Phosphoribosylglycinamide formyltransferase): N2-Formyl-N1-(5-phospho-D-ribosyl)glycinamide + H+ + 5,6,7,8-Tetrahydrofolate = 10-Formyltetrahydrofolate + N1-(5-Phospho-D-ribosyl)glycinamide
- KEGG R04325 (10-formyltetrahydrofolate:5'-phosphoribosylglycinamide formyltransferase): 10-Formyltetrahydrofolate + 5'-Phosphoribosylglycinamide <=> Tetrahydrofolate + 5'-Phosphoribosyl-N-formylglycinamide
- Rhea 15053: N(1)-(5-phospho-beta-D-ribosyl)glycinamide + (6R)-10-formyltetrahydrofolate = N(2)-formyl-N(1)-(5-phospho-beta-D-ribosyl)glycinamide + (6S)-5,6,7,8-tetrahydrofolate + H(+)
- ModelSEED rxn03004 (10-Formyltetrahydrofolate:5'-phosphoribosylglycinamide formyltransferase; 10-Formyltetrahydrofolate:5'-phosphoribosylglycinamide; 10-formyltetrahydrofolate:5'-phosphoribosylglycinamide N-formyltransferase; 2-amino-N-ribosylacetamide 5'-phosphate transformylase; 5,10-methenyltetrahydrofolate:2-amino-N-ribosylacetamide ribonucleotide transformylase; GAR TFase; GAR formyltransferase; GAR transformylase; Phosphoribosylglycinamide formyltransferase; R04325; formyltransferase; glycinamide ribonucleotide transformylase; phosphoribosylglycinamide formyltransferase; phosphoribosylglycinamide formyltransferase, irreversible; phosphoribosylglycinamideformyltransferase-irreversible): 10-Formyltetrahydrofolate + GAR = H+ + Tetrahydrofolate + N-Formyl-GAR
- ModelSEED rxn27872 (GART-RXN.d; 10-Formyltetrahydrofolate:5'-phosphoribosylglycinamide; 10-Formyltetrahydrofolate:5'-phosphoribosylglycinamide formyltransferase; 10-formyltetrahydrofolate:5'-phosphoribosylglycinamide N-formyltransferase; 2-amino-N-ribosylacetamide 5'-phosphate transformylase; 5,10-methenyltetrahydrofolate:2-amino-N-ribosylacetamide ribonucleotide transformylase; GAR TFase; GAR formyltransferase; GAR transformylase; Phosphoribosylglycinamide formyltransferase; formyltransferase; glycinamide ribonucleotide transformylase; phosphoribosylglycinamide formyltransferase; phosphoribosylglycinamide formyltransferase, irreversible; phosphoribosylglycinamideformyltransferase-irreversible): 10-Formyltetrahydrofolate + GAR = H+ + Tetrahydrofolate + N-Formyl-GAR
- ModelSEED rxn32750 (Phosphoribosylglycinamide formyltransferase; 10-Formyltetrahydrofolate:5'-phosphoribosylglycinamide; 10-Formyltetrahydrofolate:5'-phosphoribosylglycinamide formyltransferase; 10-formyltetrahydrofolate:5'-phosphoribosylglycinamide N-formyltransferase; 2-amino-N-ribosylacetamide 5'-phosphate transformylase; 5,10-methenyltetrahydrofolate:2-amino-N-ribosylacetamide ribonucleotide transformylase; GAR TFase; GAR formyltransferase; GAR transformylase; formyltransferase; glycinamide ribonucleotide transformylase; phosphoribosylglycinamide formyltransferase; phosphoribosylglycinamide formyltransferase, irreversible; phosphoribosylglycinamideformyltransferase-irreversible; rxn310_m): 10-Formyltetrahydrofolate + GAR = H+ + Tetrahydrofolate + N-Formyl-GAR
- VMH GARFT: 10-Formyltetrahydrofolate + N1-(5-Phospho-D-ribosyl)glycinamide => h + 5,6,7,8-Tetrahydrofolate + N2-Formyl-N1-(5-phospho-D-ribosyl)glycinamide
- VMH GARFTi: 10-Formyltetrahydrofolate + N1-(5-Phospho-D-ribosyl)glycinamide => h + 5,6,7,8-Tetrahydrofolate + N2-Formyl-N1-(5-phospho-D-ribosyl)glycinamide
